A KEGG ortholog group

## Pathways
Endocytosis (map04144)

## Functional classification
KEGG Orthology (KO) > Brite Hierarchies > Protein families: genetic information processing > Membrane trafficking
Membrane trafficking > Protein recycling > Rab GTPases and associated proteins > Other Rab GTPase associated proteins

Name of this ortholog: EH domain-containing protein 3
KEGG ortholog K12476
Symbol: EHD3

## Genes in model organisms
Homo sapiens (human): EHD3
Mus musculus (house mouse): Ehd3
Caenorhabditis elegans (nematode): rme-1
Rattus norvegicus (rat): Ehd3
Danio rerio (zebrafish): ehd3

## References
George M et al. Shared as well as distinct roles of EHD proteins revealed by biochemical and functional comparisons in mammalian cells and C. elegans. BMC Cell Biol 8:3 (2007) doi:10.1186/1471-2121-8-3
